Curated chemical-gene interactions, Comparative Toxicogenomics Database
Organism: Anopheles hyrcanus

Effects on cell and tissue processes:
- the compound results in increased response to pyrethroid, in Body Regions (PMID 28743278)
- [the compound results in increased response to pyrethroid] which results in increased susceptibility to decamethrin, in Body Regions (PMID 28743278)

Compound: butyl phosphorotrithioate (MeSH C006863)
